Pathway figure: Schematic diagram showing the crosstalk of the ASK1-JNK1/2 pathway and ER stress during DICD
Paper: The Reciprocal Causation of the ASK1-JNK1/2 Pathway and Endoplasmic Reticulum Stress in Diabetes-Induced Cognitive Decline. Yanqing Wu, et al. Front Cell Dev Biol. 2020;8:602. PMC7379134, F8
Text mining of the figure suggests these Homo sapiens genes: TRAF2, EIF2A, XBP1, BAD, BCL2
Text mining of the figure suggests these Mus musculus genes: Traf2, Eif2a, Xbp1, Bad, Bcl2

Caption: A schematic diagram showing the crosstalk of the ASK1-JNK1/2 pathway and ER stress during DICD. Diabetes significantly induces ER stress and triggers ASK1-JNK1/2 pathway activation in the hippocampus, which leads to excessive neuronal apoptosis and contributes to DICD development. More importantly, diabetes enhances the formation of the IRE1α–TRAF2– ASK1 complex, which promotes the crosstalk of ER stress and the ASK1-JNK1/2 signaling pathway during DICD.
